An enzyme

## Reaction
(1) 2 flaviolin + 2 reduced ferredoxin [iron-sulfur] cluster + 2 H+ + O2 = 3,3'-biflaviolin + 2 oxidized ferredoxin [iron-sulfur] cluster + 2 H2O
(2) 2 flaviolin + 2 reduced ferredoxin [iron-sulfur] cluster + 2 H+ + O2 = 3,8'-biflaviolin + 2 oxidized ferredoxin [iron-sulfur] cluster + 2 H2O

## Reactions in KEGG
2 Flaviolin + 2 Reduced ferredoxin + 2 H+ + Oxygen <=> 3,3'-Biflaviolin + 2 Oxidized ferredoxin + 2 H2O (R08912)
2 Flaviolin + 2 Reduced ferredoxin + 2 H+ + Oxygen <=> 3,8'-Biflaviolin + 2 Oxidized ferredoxin + 2 H2O (R08913)

## Substrates
flaviolin; reduced ferredoxin [iron-sulfur] cluster; H+; O2

## Products
3,3'-biflaviolin; oxidized ferredoxin [iron-sulfur] cluster; H2O; 3,8'-biflaviolin

The enzyme described above: biflaviolin synthase
EC 1.14.19.69
Class: Oxidoreductases > Acting on paired donors, with incorporation or reduction of molecular oxygen > With oxidation of a pair of donors resulting in the reduction of O2 to two molecules of water
Systematic name: flaviolin,reduced ferredoxin:oxygen oxidoreductase
Also called: CYP158A2 (gene name); cytochrome P450 158A2

## Comment
This cytochrome-P-450 (heme-thiolate) enzyme, from the soil-dwelling bacterium Streptomyces coelicolor A3(2), catalyses a phenol oxidation C-C coupling reaction, which results in the polymerization of flaviolin to form biflaviolin or triflaviolin without the incorporation of oxygen into the product [1,3]. The products are highly conjugated pigments that protect the bacterium from the deleterious effects of UV irradiation [1].

## Orthologs
biflaviolin synthase (CYP158A1, K19628)
biflaviolin synthase (CYP158A2, K13074)

## History
EC 1.14.19.69 created 2008 as EC 1.14.21.7, transferred 2018 to EC 1.14.19.69

## References
Zhao B et al. Binding of two flaviolin substrate molecules, oxidative coupling, and crystal structure of Streptomyces coelicolor A3(2) cytochrome P450 158A2. J Biol Chem 280:11599-607 (2005) PMID:15659395
Zhao B et al. Role of active site water molecules and substrate hydroxyl groups in oxygen activation by cytochrome P450 158A2: a new mechanism of proton transfer. J Biol Chem 280:42188-97 (2005) PMID:16239228
Zhao B et al. Different binding modes of two flaviolin substrate molecules in cytochrome P450 158A1 (CYP158A1) compared to CYP158A2. Biochemistry 46:8725-33 (2007) PMID:17614370
